4-O-methyl-12-O-tetradecanoylphorbol 13-acetate
Mus musculus, Comparative Toxicogenomics Database, MeSH C020922

4-O-methyl-12-O-tetradecanoylphorbol 13-acetate results in increased expression of mRNA:
- Tgfb1 (PMID 8148055)
